Ortholog: 4-hydroxybenzoate brominase (decarboxylating)
KEGG ortholog K05918
Symbol: bmp5
EC: 1.14.19.55

Functional classification:
  KEGG Orthology (KO) > Not Included in Pathway or Brite > Unclassified: metabolism > Enzymes with EC numbers
  Enzymes > 1. Oxidoreductases > 1.14  Acting on paired donors, with incorporation or reduction of molecular oxygen > 1.14.19  With oxidation of a pair of donors resulting in the reduction of O2 to two molecules of water > 1.14.19.55  4-hydroxybenzoate brominase (decarboxylating)

Cross-references:
  COG: COG2072

References:
  Agarwal V et al. Biosynthesis of polybrominated aromatic organic compounds by marine bacteria. Nat Chem Biol 10:640-7 (2014) doi:10.1038/nchembio.1564
